Relations of Homo sapiens XYLB in Recon X, through Pathway Commons
These relations were computed from reaction records, so a cited paper may support only one of the underlying steps.

XYLB catalyses a step that precedes the step catalysed by RPE [PMID 4382012, 13575411]; TKT [PMID 8419340, 9357955, 23179721]; TKTL2.
XYLB controls consumption of D-xylulose [PMID 23179721].
XYLB controls production of D-xylulose 5-phosphate(2-) [PMID 23179721].